Relations of Homo sapiens MIR4268 in Comparative Toxicogenomics Database, through Pathway Commons

MIR4268 is affected by 4,4'-sulfonyldiphenol [PMID 31601247]; decabromodiphenyl ether [PMID 34166751]; fulvestrant [PMID 31601247].